NIP7: pathway-derived functional interactions
Reactome functional interaction network. Organism: Homo sapiens.

- NIP7 acts on [activation] BMS1, DCAF13, DDX47, DDX49, DDX52, DHX37, EMG1, FBL, IMP3, IMP4, KRR1, MPHOSPH10, NOC4L, NOL6, NOP14, NOP56, NOP58, PDCD11, PWP2, RCL1, RRP36, RRP7A, RRP9, SNU13, TBL3, UTP11, UTP14A, UTP18, UTP20, UTP25, UTP3, UTP6, WDR3, WDR36, WDR46.
- NIP7 is functionally linked, without direction, to [same reaction] FCF1, FTSJ3, HEATR1, NOL11, RPS11, RPS13, RPS14, RPS15A, RPS16, RPS2, RPS23, RPS24, RPS27, RPS27L, RPS28, RPS3A, RPS5, RPS6, RPS7, RPS8, RPS9, UTP15, UTP4, WDR43, WDR75.